Protein: MSH2 (mutS homolog 2)
Species: Homo sapiens
Database: PhosphoSitePlus regulatory sites
Protein type: DNA-binding; Tumor suppressor
UniProt: P43246

Modified sites with a known effect (1):
- Y238 phosphorylation: DFSTKDIyQDLNRLL | domain MutS_II | function: molecular association, regulation | process: apoptosis, inhibited | protein binding: MSH6 (disrupted) | note: Enforced expression of MSH2 Y238F induces spontaneous apoptosis | PMID 25978431
